RPS6KA2 (Homo sapiens): relations recorded in Comparative Toxicogenomics Database
This database curates links between chemicals and genes. Its gene-to-gene pairs are inferred by rule, often only because both genes are linked to the same chemical, so the cited papers may not show a direct effect.

RPS6KA2 has its expression controlled by ESR2 [PMID 19059307, 20404318]; NOG [PMID 27188386]; TGFB1 [PMID 30165855].
RPS6KA2 has its state changed by ABCB1 [PMID 25728017, 28903495]; ALAD [PMID 16341691, 19515364, 20510440, 28903495, 30025905, 30081045]; ALDH2 [PMID 28212632, 28903495]; BACH1 [PMID 28903495, 36096218]; CXCL8 [PMID 25435355, 28238931]; GCLM [PMID 25728017, 28903495]; GSTT1 [PMID 25728017, 28903495]; HECTD4 [PMID 28212632, 28903495]; HSPA1A [PMID 25435355, 31730894]; MT2A [PMID 22005883, 28903495]; MYL2 [PMID 28212632, 28903495]; SLC11A2 [PMID 25483413, 28903495]; SLC4A7 [PMID 17687451, 28903495]; STIM1 [PMID 24953315, 28903495]; TRPC1 [PMID 24953315, 28903495]; VDR [PMID 19515364, 20692022, 23433214, 28903495].
RPS6KA2 is affected by 17beta-estradiol [PMID 14699072, 20404318, 30165855, 31614463]; 4,4'-sulfonyldiphenol [PMID 31601247]; 4-hydroxynon-2-enal [PMID 12419474]; 4-hydroxyphenyl retinamide [PMID 25246272]; 5-aza-2'-deoxycytidine [PMID 23300844]; Aflatoxin B2 alpha [PMID 30157460]; Arsenic [PMID 25304211]; CGP 52608 [PMID 28238834]; Copper [PMID 20971185]; Licochalcone B [PMID 33647349]; N,N,N',N'-tetrakis(2-pyridylmethyl)ethylenediamine [PMID 19013360]; Nor-9-carboxy-delta9-THC [PMID 30521419]; Selenium [PMID 19244175]; U0126 [PMID 25246272]; Vitamin E [PMID 19244175]; acrolein [PMID 32699268]; aflatoxin B1 [PMID 22100608, 30157460]; aldehyde [PMID 25014914]; alpha-pinene [PMID 32699268]; aristolochic acid A [PMID 33212167]; atrazine [PMID 22378314]; benzo[a]pyrene [PMID 20064835, 25435355, 27901495, 30157460]; benzo[e]pyrene [PMID 30157460]; bisphenol A [PMID 29275510, 31601247, 36232920]; butanal [PMID 26079696].
RPS6KA2 is affected by cadmium atom [PMID 35301059, 37325564]; cisplatin [PMID 23300844, 27392435]; cobalt dichloride [PMID 19320972]; copper(II) sulfate [PMID 20599845]; cyclosporin A [PMID 20106945, 27989131]; dorsomorphin [PMID 27188386]; ethanol [PMID 28986285]; fulvestrant [PMID 31601247]; hydroquinone [PMID 31256213]; lead(0) [PMID 28903495]; metformin [PMID 32589349]; methapyrilene [PMID 30157460]; nitrogen mustard [PMID 17204746]; obeticholic acid [PMID 27939613]; ozone [PMID 32699268]; paracetamol [PMID 29067470, 33387578]; pentanal [PMID 26079696]; phenethyl caffeate [PMID 17204746]; phenylmercury acetate [PMID 26272509, 27188386]; pioglitazone [PMID 32589349]; potassium chromate [PMID 22714537]; propanal [PMID 26079696]; raloxifene hydrochloride [PMID 19059307]; sodium arsenite [PMID 25879800, 28589171, 34032870]; sunitinib [PMID 31533062].
RPS6KA2 is affected by tamoxifen [PMID 19059307]; taurine [PMID 16579726]; valproic acid [PMID 23179753, 24383497, 24935251, 25979313, 28001369]; volatile organic compound [PMID 32699268]; zinc sulfate [PMID 19013360].
RPS6KA2 is in a complex with RORA.